Functional roles, each with the reactions it catalyses.

Citrate synthase (si) (EC 2.3.3.1)
  CoA + H+ + Citrate <=> H2O + Acetyl-CoA + Oxaloacetate (rxn00256)
Citrate lyase, subunit 1 (EC 2.3.3.8)
  ATP + CoA + Citrate <=> ADP + Phosphate + Acetyl-CoA + Oxaloacetate (rxn00257)
Citrate lyase, subunit 2 (EC 2.3.3.8)
  ATP + CoA + Citrate <=> ADP + Phosphate + Acetyl-CoA + Oxaloacetate (rxn00257)
Aconitate hydratase (EC 4.2.1.3)
  Citrate <=> Isocitrate (rxn00973)
  Citrate <=> H2O + cis-Aconitate (rxn00974)
  Isocitrate <=> H2O + cis-Aconitate (rxn01388)
Aconitate hydratase 2 (EC 4.2.1.3)
  Citrate <=> Isocitrate (rxn00973)
  Citrate <=> H2O + cis-Aconitate (rxn00974)
  Isocitrate <=> H2O + cis-Aconitate (rxn01388)
Isocitrate dehydrogenase [NAD] (EC 1.1.1.41)
  NAD + Isocitrate <=> NADH + CO2 + 2-Oxoglutarate (rxn00505)
Isocitrate dehydrogenase [NADP] (EC 1.1.1.42)
  H+ + Oxalosuccinate => CO2 + 2-Oxoglutarate (rxn00199)
  NADP + Isocitrate <=> NADPH + H+ + Oxalosuccinate (rxn01387)

Name of this SEED subsystem: oxaloacetate to 2-oxoglutarate module
Class: Experimental Subsystems